# APP
Type: protein
Organism: Homo sapiens
Identifier: P05067
Protein name: Amyloid-beta precursor protein

Targets:
- APP up-regulates Amyloid_fibril_formation (phenotype) (indirect). PMID 11578751
- APP up-regulates GSK3A (indirect). PMID 16446437
- APP up-regulates the activity of NAE1 by binding. PMID 25568892